Protein: git3
Species: Schizosaccharomyces pombe
Database: Gene Ontology annotations (PomBase)
Regulator gene: SPCC1753.02c, G-protein-coupled receptor Git3

Targets (1):
- gpa2 (SPAC23H3.13c), heterotrimeric G protein alpha-2 subunit Gpa2: target of guanyl-nucleotide exchange factor activity, genetic interaction, during or as part of adenylate cyclase-activating glucose-activated G protein-coupled receptor signaling pathway, PMID 11014802
